Pathway figure: Schematic illustration showing the proposed mechanism by which FABP5 promotes LNM of CCa by regulating FA metabolism
Paper: FABP5 promotes lymph node metastasis in cervical cancer by reprogramming fatty acid metabolism. Chunyu Zhang, et al. Theranostics. 2020;10(15):6561-6580. PMC7295046, F9
Candidate Homo sapiens genes, from OCR of the figure and alias matching: FABP5, FASN, MAG, TWIST1, VEGFC, MMP9

Caption: Schematic illustration showing the proposed mechanism by which FABP5 promotes LNM of CCa by regulating FA metabolism. FABP5 is directly targeted by miR-144-3p. Then, FABP5 promotes LD lipolysis and FA synthesis in CCa cells. Subsequently, the increase in intracellular FAs produced by FA metabolic alteration activates the NF-κB pathway, resulting in EMT, lymphangiogenesis, and LNM in CCa.
